Signaling by ERBB2 in Cancer (SBML model, repository LucaSforza/sbml2sim) (part 1 of 4)

Organism: Homo sapiens
Publication: PMID 18978815, PMID 27903463, PMID 21638049, PMID 22046346, PMID 23220880, PMID 23843458, PMID 25853726, PMID 26375550, PMID 28274957, PMID 30314968, PMID 22908275, PMID 30449325, PMID 31292270, PMID 23948973, PMID 29967253
Annotated as: Reactome R-HSA-1227990

Gene amplification of the ERBB2 (HER2) oncogene is observed across various different cancer types. In addition to HER2 gene amplification, sequencing of tumour samples have revealed HER2 mutations, which fall within three major regions: the extracellular domain (ECD), transmembrane domain/ juxtamembrane domain (TMD/JMD) and kinase domain (KD). Based on the functional studies of their catalytic activity, signaling and drug sensitivity, as well as their time of occurence with respect to treatment, these mutation can be classified as primary mutations, that can be activating or silent, and may confer drug resistance, and secondary mutations, associated with development of drug resistance upon initial response to targeted therapy.Overexpression of ERBB2 (HER2) protein, usually as a consequence of ERBB2 gene amplification, leads to formation of constitutively active, growth factor independent, ERBB2 homodimers, which are sensitive to the therapeutic antibody trastuzumab (herceptin) (Pickl and Ries 2009).Co-overexpression of ERBB2 and its dimerization partner ERBB3 leads to formation of both ERBB2 homodimers and ERRB2:ERBB3 heterodimers and is associated with chemotherapy resistance and reduced relapse-free and overall survival (Spears et al. 2012).Mutations in the kinase domain (KD) of ERBB2 result in constitutive activation of ERBB2 signaling, facilitate heterodimerization of ERBB2 with other EGFR family members and increase the signaling intensity (Kancha et al. 2011). Functionally studied ERBB2 KD mutants include ERBB2 L755S, ERBB2 L755P, ERBB2 I767M, ERBB2 D769H, ERBB2 V777L, ERBB2 G778_P780dup, ERBB2 T798I, ERBB2 T798M, ERBB2 V842I, ERBB2 T862A, ERBB2 L869R, ERBB2 H878Y and ERBB2 R896C (Kancha et al. 2011, Bose et al. 2013, Collier et al. 2013, Hu, Wan et al. 2015; Hu, Hu et al. 2015, Hanker et al. 2017, Croessmann et al. 2019).Sensitivity to tyrosine kinase inhibitors (TKIs) and the therapeutic antibody trastuzumab (herceptin) differs between different ERBB2 KD mutants (Bose et al. 2013, Rexer et al. 2013, Nagano et al. 2018).ERBB2 extracellular domain (ECD) mutants harbor missense mutations that lead to substitutions of amino acid residues in the heterodimerization arm contact surface, involved in formation of ERBB2 heterodimers (Greulich et al. 2012).Recurrent missense mutations in regions encoding the transmembrane domain (TMD) and the juxtamembrane domain (JMD) are frequently reported in cancer. TMD and JMD mutations can activate ERBB2 signaling by improving the active dimer interface or by stabilizing the active conformation (Ou et al. 2017, Pahuja et al. 2018).ERBB2 TMD/JMD mutants differ in their sensitivity to the therapeutic antibody pertuzumab, which blocks ligand-driven heterodimerization of ERBB2 (Pahuja et al. 2018).

Compartments: plasma membrane GO:0005886; cytosol GO:0005829; extracellular region GO:0005576

Species
- p-6Y-ERBB2 KD mutants:EGF:p-6Y-EGFR:PLCG1 [plasma membrane] [plasma membrane]: symbol species_9665033; Reactome R-HSA-9665033; UniProt P00533 EGFR; UniProt P01133 EGF; UniProt P19174 PLCG1; UniProt P04626 ERBB2. Derived from a Reactome Complex. Here is Reactomes nested structure for this complex: (P00533, P01133, P19174, 17xP04626). Reactome uses a nested structure for complexes, which cannot be fully represented in SBML Level 3 Version 1 core
- ERBB2 T798M:ERBIN:HSP90:CDC37 [plasma membrane] [plasma membrane]: symbol species_9665313; Reactome R-HSA-9665313; UniProt Q16543 CDC37; UniProt P04626 ERBB2; UniProt Q96RT1 ERBIN; UniProt P07900 HSP90AA1. Derived from a Reactome Complex. Here is Reactomes nested structure for this complex: (2xQ16543, P04626, Q96RT1, 2xP07900). Reactome uses a nested structure for complexes, which cannot be fully represented in SBML Level 3 Version 1 core
- p-6Y-ERBB2 KD mutants (PLCG1):EGF:p-6Y-EGFR [plasma membrane] [plasma membrane]: symbol species_9665037; Reactome R-HSA-9665037; UniProt P00533 EGFR; UniProt P01133 EGF; UniProt P04626 ERBB2. Derived from a Reactome Complex. Here is Reactomes nested structure for this complex: (P00533, P01133, 17xP04626). Reactome uses a nested structure for complexes, which cannot be fully represented in SBML Level 3 Version 1 core
- p-6Y-ERBB2 KD mutants:EGF:p-6Y-EGFR [plasma membrane] [plasma membrane]: symbol species_9664917; Reactome R-HSA-9664917; UniProt P00533 EGFR; UniProt P01133 EGF; UniProt P04626 ERBB2. Derived from a Reactome Complex. Here is Reactomes nested structure for this complex: (P00533, P01133, 16xP04626). Reactome uses a nested structure for complexes, which cannot be fully represented in SBML Level 3 Version 1 core
- p21 RAS:GDP [plasma membrane] [plasma membrane]: symbol species_109796; Reactome R-HSA-109796; UniProt P01111 NRAS; UniProt P01116 KRAS; CHEBI:58189; UniProt P01112 HRAS; Reactome R-MMU-109796; Reactome R-RNO-109796; Reactome R-CFA-109796. Derived from a Reactome Complex. Here is Reactomes nested structure for this complex: (P01111, P01116, 58189, P01112, P01116). Reactome uses a nested structure for complexes, which cannot be fully represented in SBML Level 3 Version 1 core
- ERBB2 ECD mutants:EGF:EGFR [plasma membrane] [plasma membrane]: symbol species_9665391; Reactome R-HSA-9665391; UniProt P00533 EGFR; UniProt P01133 EGF; UniProt P04626 ERBB2. Derived from a Reactome Complex. Here is Reactomes nested structure for this complex: (P00533, P01133, 4xP04626). Reactome uses a nested structure for complexes, which cannot be fully represented in SBML Level 3 Version 1 core
- ERBB2 KD mutants:ERBIN:HSP90:CDC37 [plasma membrane] [plasma membrane]: symbol species_9646482; Reactome R-HSA-9646482; UniProt Q16543 CDC37; UniProt P04626 ERBB2; UniProt Q96RT1 ERBIN; UniProt P07900 HSP90AA1. Derived from a Reactome Complex. Here is Reactomes nested structure for this complex: (2xQ16543, 30xP04626, Q96RT1, 2xP07900). Reactome uses a nested structure for complexes, which cannot be fully represented in SBML Level 3 Version 1 core
- ADP [cytosol] [cytosol]: symbol species_29370; CHEBI:456216; Reactome R-ALL-29370. Derived from a Reactome SimpleEntity. This is a small compound
- p-6Y-ERBB2 ECD mutants:EGF:p-6Y-EGFR:SHC1 [plasma membrane] [plasma membrane]: symbol species_9665436; Reactome R-HSA-9665436; UniProt P00533 EGFR; UniProt P01133 EGF; UniProt P29353 SHC1; UniProt P04626 ERBB2. Derived from a Reactome Complex. Here is Reactomes nested structure for this complex: (P00533, P01133, P29353, 4xP04626). Reactome uses a nested structure for complexes, which cannot be fully represented in SBML Level 3 Version 1 core
- Sapitinib [cytosol] [cytosol]: symbol species_9649894; Reactome R-ALL-9649894. Derived from a Reactome ChemicalDrug. A drug
- trastuzumab [extracellular region] [extracellular region]: symbol species_9634466; Reactome R-ALL-9634466. Derived from a Reactome ProteinDrug. A drug
- Tesevatinib [cytosol] [cytosol]: symbol species_9646810; Reactome R-ALL-9646810. Derived from a Reactome ChemicalDrug. A drug
- AEE788 [cytosol] [cytosol]: symbol species_9652364; Reactome R-ALL-9652364. Derived from a Reactome ChemicalDrug. A drug
- p-6Y-ERBB2 TMD/JMD mutants:Ligand-Activated p-EGFR,p-ERBB3,(p-ERBB4) [plasma membrane] [plasma membrane]: symbol species_9665877; Reactome R-HSA-9665877; UniProt P35070 BTC; UniProt P00533 EGFR; UniProt P21860 ERBB3; UniProt O14944 EREG; UniProt O14511 NRG2; UniProt Q8WWG1 NRG4; UniProt Q15303 ERBB4. Derived from a Reactome Complex. Here is Reactomes nested structure for this complex: (2xP35070, P00533, P21860, 2xO14944, 3xO14511, 2xQ8WWG1, Q15303, 2xQ99075, P01133, Q15303, 2xP56975, Q02297, Q15303, 9xP04626, 3xQ02297). Reactome uses a nested structure for complexes, which cannot be fully represented in SBML Level 3 Version 1 core
- ERBB2 KD mutants (trastuzumab sensitive):trastuzumab:ERBIN:HSP90:CDC37 [plasma membrane] [plasma membrane]: symbol species_9665210; Reactome R-HSA-9665210; UniProt Q16543 CDC37; UniProt P04626 ERBB2; UniProt Q96RT1 ERBIN; UniProt P07900 HSP90AA1. Derived from a Reactome Complex. Here is Reactomes nested structure for this complex: (5082, 2xQ16543, 4xP04626, Q96RT1, 2xP07900). Reactome uses a nested structure for complexes, which cannot be fully represented in SBML Level 3 Version 1 core
- Phosphorylated heterodimers of ERBB2 KD mutants:SHC1 [plasma membrane] [plasma membrane]: symbol species_9664947; Reactome R-HSA-9664947; UniProt P35070 BTC; UniProt P00533 EGFR; UniProt P21860 ERBB3; UniProt O14944 EREG; UniProt O14511 NRG2; UniProt Q8WWG1 NRG4; UniProt Q15303 ERBB4. Derived from a Reactome Complex. Here is Reactomes nested structure for this complex: (6xP35070, 3xP00533, 3xP21860, 6xO14944, 9xO14511, 6xQ8WWG1, 3xQ15303, 6xQ99075, 3xP01133, 3xQ15303, 6xP56975, 3xQ02297, 3xQ15303, P29353, 30xP04626, 9xQ02297). Reactome uses a nested structure for complexes, which cannot be fully represented in SBML Level 3 Version 1 core
- GTP [cytosol] [cytosol]: symbol species_29438; CHEBI:37565; Reactome R-ALL-29438. Derived from a Reactome SimpleEntity. This is a small compound
- ERBB2 KD mutants (trastuzumab sensitive):ERBIN:HSP90:CDC37 [plasma membrane] [plasma membrane]: symbol species_9665211; Reactome R-HSA-9665211; UniProt Q16543 CDC37; UniProt P04626 ERBB2; UniProt Q96RT1 ERBIN; UniProt P07900 HSP90AA1. Derived from a Reactome Complex. Here is Reactomes nested structure for this complex: (2xQ16543, 4xP04626, Q96RT1, 2xP07900). Reactome uses a nested structure for complexes, which cannot be fully represented in SBML Level 3 Version 1 core
- p-6Y-ERBB2 ECD mutants:EGF:p-6Y-EGFR:GRB2:GAB1 [plasma membrane] [plasma membrane]: symbol species_9665446; Reactome R-HSA-9665446; UniProt P00533 EGFR; UniProt Q13480 GAB1; UniProt P01133 EGF; UniProt P04626 ERBB2; UniProt P62993 GRB2. Derived from a Reactome Complex. Here is Reactomes nested structure for this complex: (P00533, Q13480, P01133, 4xP04626, P62993). Reactome uses a nested structure for complexes, which cannot be fully represented in SBML Level 3 Version 1 core
- p-6Y-ERBB2 ECD mutants:EGF:p-6Y-EGFR:GRB2:SOS1 [plasma membrane] [plasma membrane]: symbol species_9665449; Reactome R-HSA-9665449; UniProt P00533 EGFR; UniProt Q07889 SOS1; UniProt P01133 EGF; UniProt P04626 ERBB2; UniProt P62993 GRB2. Derived from a Reactome Complex. Here is Reactomes nested structure for this complex: (P00533, Q07889, P01133, 4xP04626, P62993). Reactome uses a nested structure for complexes, which cannot be fully represented in SBML Level 3 Version 1 core
- ERBB2 TMD/JMD mutants (TKI sensitive):ERBIN:HSP90:CDC37 [plasma membrane] [plasma membrane]: symbol species_9665939; Reactome R-HSA-9665939; UniProt Q16543 CDC37; UniProt P04626 ERBB2; UniProt Q96RT1 ERBIN; UniProt P07900 HSP90AA1. Derived from a Reactome Complex. Here is Reactomes nested structure for this complex: (2xQ16543, 12xP04626, Q96RT1, 2xP07900). Reactome uses a nested structure for complexes, which cannot be fully represented in SBML Level 3 Version 1 core
- p-6Y-ERBB2 R678Q:EGF:p-6Y-EGFR [plasma membrane] [plasma membrane]: symbol species_9665925; Reactome R-HSA-9665925; UniProt P00533 EGFR; UniProt P01133 EGF; UniProt P04626 ERBB2. Derived from a Reactome Complex. Here is Reactomes nested structure for this complex: (P00533, P01133, P04626). Reactome uses a nested structure for complexes, which cannot be fully represented in SBML Level 3 Version 1 core
- ERBB2 T862A:ERBIN:HSP90:CDC37 [plasma membrane] [plasma membrane]: symbol species_9652386; Reactome R-HSA-9652386; UniProt Q16543 CDC37; UniProt P04626 ERBB2; UniProt Q96RT1 ERBIN; UniProt P07900 HSP90AA1. Derived from a Reactome Complex. Here is Reactomes nested structure for this complex: (2xQ16543, P04626, Q96RT1, 2xP07900). Reactome uses a nested structure for complexes, which cannot be fully represented in SBML Level 3 Version 1 core
- p21 RAS:GTP [plasma membrane] [plasma membrane]: symbol species_109783; Reactome R-HSA-109783; CHEBI:37565; UniProt P01111 NRAS; UniProt P01116 KRAS; UniProt P01112 HRAS; Reactome R-MMU-109783; Reactome R-RNO-109783; Reactome R-CFA-109783. Derived from a Reactome Complex. Here is Reactomes nested structure for this complex: (37565, P01111, P01116, P01112, P01116). Reactome uses a nested structure for complexes, which cannot be fully represented in SBML Level 3 Version 1 core
- PI(4,5)P2 [plasma membrane] [plasma membrane]: symbol species_179856; CHEBI:58456; Reactome R-ALL-179856. Derived from a Reactome SimpleEntity. This is a small compound
- ERBB2 KD mutants (lapatinib resistant):ERBIN:HSP90:CDC37 [plasma membrane] [plasma membrane]: symbol species_9665276; Reactome R-HSA-9665276; UniProt Q16543 CDC37; UniProt P04626 ERBB2; UniProt Q96RT1 ERBIN; UniProt P07900 HSP90AA1. Derived from a Reactome Complex. Here is Reactomes nested structure for this complex: (2xQ16543, 11xP04626, Q96RT1, 2xP07900). Reactome uses a nested structure for complexes, which cannot be fully represented in SBML Level 3 Version 1 core
- p-6Y-ERBB2 ECD mutants:EGF:p-6Y-EGFR:p-Y349,Y350-SHC1:GRB2:SOS1 [plasma membrane] [plasma membrane]: symbol species_9665437; Reactome R-HSA-9665437; UniProt P00533 EGFR; UniProt Q07889 SOS1; UniProt P01133 EGF; UniProt P29353 SHC1; UniProt P04626 ERBB2; UniProt P62993 GRB2. Derived from a Reactome Complex. Here is Reactomes nested structure for this complex: (P00533, Q07889, P01133, P29353, 4xP04626, P62993). Reactome uses a nested structure for complexes, which cannot be fully represented in SBML Level 3 Version 1 core
- Lapatinib [cytosol] [cytosol]: symbol species_1216521; Reactome R-ALL-1216521. Derived from a Reactome ChemicalDrug. A drug
- ERBB2 TMD/JMD mutants (pertuzumab resistant):ERBIN:HSP90:CDC37 [plasma membrane] [plasma membrane]: symbol species_9665969; Reactome R-HSA-9665969; UniProt Q16543 CDC37; UniProt P04626 ERBB2; UniProt Q96RT1 ERBIN; UniProt P07900 HSP90AA1. Derived from a Reactome Complex. Here is Reactomes nested structure for this complex: (2xQ16543, 4xP04626, Q96RT1, 2xP07900). Reactome uses a nested structure for complexes, which cannot be fully represented in SBML Level 3 Version 1 core
- Phosphorylated heterodimers of ERBB2 KD mutants [plasma membrane] [plasma membrane]: symbol species_9664606; Reactome R-HSA-9664606; UniProt P35070 BTC; UniProt P00533 EGFR; UniProt P21860 ERBB3; UniProt O14944 EREG; UniProt O14511 NRG2; UniProt Q8WWG1 NRG4; UniProt Q15303 ERBB4. Derived from a Reactome DefinedSet. This is a list of alternative entities, any of which can perform the given function
- PTPN12 [cytosol] [cytosol]: symbol species_432933; UniProt Q05209 PTPN12; Reactome R-HSA-432933; Reactome R-MMU-432933; Reactome R-RNO-432933; Reactome R-CFA-432933; Reactome R-BTA-432933; Reactome R-SSC-432933; Reactome R-DRE-432933. Derived from a Reactome EntityWithAccessionedSequence. This is a protein
- SHC1 [cytosol] [cytosol]: symbol species_74680; UniProt P29353 SHC1; Reactome R-HSA-74680; Reactome R-MMU-74680; Reactome R-RNO-74680; Reactome R-CFA-74680; Reactome R-BTA-74680; Reactome R-SSC-74680; Reactome R-DRE-74680. Derived from a Reactome EntityWithAccessionedSequence. This is a protein
- ERBB2 ECD mutants:ERBIN:HSP90:CDC37 [plasma membrane] [plasma membrane]: symbol species_9665377; Reactome R-HSA-9665377; UniProt Q16543 CDC37; UniProt P04626 ERBB2; UniProt Q96RT1 ERBIN; UniProt P07900 HSP90AA1. Derived from a Reactome Complex. Here is Reactomes nested structure for this complex: (2xQ16543, 4xP04626, Q96RT1, 2xP07900). Reactome uses a nested structure for complexes, which cannot be fully represented in SBML Level 3 Version 1 core
- p-ERBB2 homodimer:SHC1 [plasma membrane] [plasma membrane]: symbol species_9634389; Reactome R-HSA-9634389; UniProt P29353 SHC1; UniProt P04626 ERBB2. Derived from a Reactome Complex. Here is Reactomes nested structure for this complex: (P29353, 2xP04626). Reactome uses a nested structure for complexes, which cannot be fully represented in SBML Level 3 Version 1 core
- p-ERBB2 homodimer:p-Y349,Y350-SHC1:GRB2:SOS1 [plasma membrane] [plasma membrane]: symbol species_9634404; Reactome R-HSA-9634404; UniProt Q07889 SOS1; UniProt P29353 SHC1; UniProt P04626 ERBB2; UniProt P62993 GRB2. Derived from a Reactome Complex. Here is Reactomes nested structure for this complex: (Q07889, P29353, 2xP04626, P62993). Reactome uses a nested structure for complexes, which cannot be fully represented in SBML Level 3 Version 1 core
- PI(3,4,5)P3 [plasma membrane] [plasma membrane]: symbol species_179838; CHEBI:57836; Reactome R-ALL-179838. Derived from a Reactome SimpleEntity. This is a small compound
- GRB2:GAB1 [cytosol] [cytosol]: symbol species_179849; Reactome R-HSA-179849; UniProt Q13480 GAB1; UniProt P62993 GRB2; Reactome R-MMU-179849; Reactome R-RNO-179849; Reactome R-CFA-179849; Reactome R-BTA-179849; Reactome R-SSC-179849. Derived from a Reactome Complex. Here is Reactomes nested structure for this complex: (Q13480, P62993). Reactome uses a nested structure for complexes, which cannot be fully represented in SBML Level 3 Version 1 core
- pertuzumab [extracellular region] [extracellular region]: symbol species_9665971; Reactome R-ALL-9665971. Derived from a Reactome ProteinDrug. A drug
- ERBB2 ECD mutants:ERBIN:HSP90:CDC37:trastuzumab [plasma membrane] [plasma membrane]: symbol species_9665468; Reactome R-HSA-9665468; UniProt Q16543 CDC37; UniProt P04626 ERBB2; UniProt Q96RT1 ERBIN; UniProt P07900 HSP90AA1. Derived from a Reactome Complex. Here is Reactomes nested structure for this complex: (5082, 2xQ16543, 4xP04626, Q96RT1, 2xP07900). Reactome uses a nested structure for complexes, which cannot be fully represented in SBML Level 3 Version 1 core
- p-ERBB2 KD mutants:NRG1/NRG2:p-10Y-ERBB3:PI3K [plasma membrane] [plasma membrane]: symbol species_9664654; Reactome R-HSA-9664654; UniProt P42336 PIK3CA; UniProt P21860 ERBB3; UniProt Q02297 NRG1; UniProt O14511 NRG2; UniProt P04626 ERBB2; UniProt P27986 PIK3R1. Derived from a Reactome Complex. Here is Reactomes nested structure for this complex: (P42336, P21860, Q02297, O14511, 17xP04626, P27986, Q02297). Reactome uses a nested structure for complexes, which cannot be fully represented in SBML Level 3 Version 1 core
- Ligand-Activated (EGFR,ERBB3,ERBB4) [plasma membrane] [plasma membrane]: symbol species_9667208; Reactome R-HSA-9667208; UniProt P35070 BTC; UniProt P00533 EGFR; UniProt P21860 ERBB3; UniProt O14944 EREG; UniProt O14511 NRG2; UniProt Q8WWG1 NRG4; UniProt Q15303 ERBB4. Derived from a Reactome DefinedSet. This is a list of alternative entities, any of which can perform the given function
- ERBB2 TMD/JMD mutants (trastuzumab):trastuzumab:ERBIN:HSP90:CDC37 [plasma membrane] [plasma membrane]: symbol species_9665954; Reactome R-HSA-9665954; UniProt Q16543 CDC37; UniProt P04626 ERBB2; UniProt Q96RT1 ERBIN; UniProt P07900 HSP90AA1. Derived from a Reactome Complex. Here is Reactomes nested structure for this complex: (5082, 2xQ16543, 5xP04626, Q96RT1, 2xP07900). Reactome uses a nested structure for complexes, which cannot be fully represented in SBML Level 3 Version 1 core
- ERBB2 R678Q:ERBIN:HSP90:CDC37 [plasma membrane] [plasma membrane]: symbol species_9665968; Reactome R-HSA-9665968; UniProt Q16543 CDC37; UniProt P04626 ERBB2; UniProt Q96RT1 ERBIN; UniProt P07900 HSP90AA1. Derived from a Reactome Complex. Here is Reactomes nested structure for this complex: (2xQ16543, P04626, Q96RT1, 2xP07900). Reactome uses a nested structure for complexes, which cannot be fully represented in SBML Level 3 Version 1 core
- p-6Y-ERBB2 TMD/JMD mutants (RAS):Ligand-Activated p-EGFR,p-ERBB3,(p-ERBB4):SHC1 [plasma membrane] [plasma membrane]: symbol species_9665887; Reactome R-HSA-9665887; UniProt P35070 BTC; UniProt P00533 EGFR; UniProt P21860 ERBB3; UniProt O14944 EREG; UniProt O14511 NRG2; UniProt Q8WWG1 NRG4; UniProt Q15303 ERBB4. Derived from a Reactome Complex. Here is Reactomes nested structure for this complex: (2xP35070, P00533, P21860, 2xO14944, 3xO14511, 2xQ8WWG1, Q15303, 2xQ99075, P01133, Q15303, 2xP56975, Q02297, Q15303, P29353, 2xP04626, 3xQ02297). Reactome uses a nested structure for complexes, which cannot be fully represented in SBML Level 3 Version 1 core
- PIK3CA:PIK3R1 [cytosol] [cytosol]: symbol species_1806218; Reactome R-HSA-1806218; UniProt P42336 PIK3CA; UniProt P27986 PIK3R1; Reactome R-MMU-1806218; Reactome R-RNO-1806218; Reactome R-CFA-1806218; Reactome R-BTA-1806218; Reactome R-SSC-1806218. Derived from a Reactome Complex. Here is Reactomes nested structure for this complex: (P42336, P27986). Reactome uses a nested structure for complexes, which cannot be fully represented in SBML Level 3 Version 1 core
- p-6Y-ERBB2 ECD mutants:EGF:p-6Y-EGFR [plasma membrane] [plasma membrane]: symbol species_9665380; Reactome R-HSA-9665380; UniProt P00533 EGFR; UniProt P01133 EGF; UniProt P04626 ERBB2. Derived from a Reactome Complex. Here is Reactomes nested structure for this complex: (P00533, P01133, 4xP04626). Reactome uses a nested structure for complexes, which cannot be fully represented in SBML Level 3 Version 1 core
- neratinib [cytosol] [cytosol]: symbol species_1216527; Reactome R-ALL-1216527. Derived from a Reactome ChemicalDrug. A drug
- lapatinib, neratinib, afatinib, AZ5104, tesevatinib, canertinib, sapitinib, CP-724714, AEE78 [cytosol] [cytosol]: symbol species_9652360; Reactome R-ALL-9652360. Derived from a Reactome DefinedSet. This is a list of alternative entities, any of which can perform the given function
- Ligand-Activated EGFR,ERBB3,(ERBB4) [plasma membrane] [plasma membrane]: symbol species_9646489; Reactome R-HSA-9646489; UniProt P35070 BTC; UniProt P00533 EGFR; UniProt P21860 ERBB3; UniProt O14944 EREG; UniProt O14511 NRG2; UniProt Q8WWG1 NRG4; UniProt Q15303 ERBB4. Derived from a Reactome CandidateSet. A list of entities, one or more of which might perform the given function
- ERBB2 T733I:ERBIN:HSP90:CDC37 [plasma membrane] [plasma membrane]: symbol species_9665303; Reactome R-HSA-9665303; UniProt Q16543 CDC37; UniProt P04626 ERBB2; UniProt Q96RT1 ERBIN; UniProt P07900 HSP90AA1. Derived from a Reactome Complex. Here is Reactomes nested structure for this complex: (2xQ16543, P04626, Q96RT1, 2xP07900). Reactome uses a nested structure for complexes, which cannot be fully represented in SBML Level 3 Version 1 core
- p-ERBB2 KD mutants:NRG1/NRG2:p-10Y-ERBB3 [plasma membrane] [plasma membrane]: symbol species_9664653; Reactome R-HSA-9664653; UniProt P21860 ERBB3; UniProt Q02297 NRG1; UniProt O14511 NRG2; UniProt P04626 ERBB2. Derived from a Reactome Complex. Here is Reactomes nested structure for this complex: (P21860, Q02297, O14511, 17xP04626, Q02297). Reactome uses a nested structure for complexes, which cannot be fully represented in SBML Level 3 Version 1 core
- GDP [cytosol] [cytosol]: symbol species_29420; CHEBI:58189; Reactome R-ALL-29420. Derived from a Reactome SimpleEntity. This is a small compound
- ERBIN [plasma membrane] [plasma membrane]: symbol species_1358718; UniProt Q96RT1 ERBIN; Reactome R-HSA-1358718; Reactome R-MMU-1358718; Reactome R-RNO-1358718; Reactome R-CFA-1358718; Reactome R-BTA-1358718; Reactome R-SSC-1358718; Reactome R-DRE-1358718. Derived from a Reactome EntityWithAccessionedSequence. This is a protein
- ERBB2 TMD/JMD mutants (TKI sensitive):TKI:ERBIN:HSP90:CDC37 [plasma membrane] [plasma membrane]: symbol species_9665940; Reactome R-HSA-9665940; UniProt Q16543 CDC37; UniProt P04626 ERBB2; UniProt Q96RT1 ERBIN; UniProt P07900 HSP90AA1. Derived from a Reactome Complex. Here is Reactomes nested structure for this complex: (5667, 2xQ16543, 5692, 12xP04626, 5686, Q96RT1, 2xP07900). Reactome uses a nested structure for complexes, which cannot be fully represented in SBML Level 3 Version 1 core
- ERBB2 KD mutants (trastuzumab resistant):ERBIN:HSP90:CDC37 [plasma membrane] [plasma membrane]: symbol species_9665227; Reactome R-HSA-9665227; UniProt Q16543 CDC37; UniProt P04626 ERBB2; UniProt Q96RT1 ERBIN; UniProt P07900 HSP90AA1. Derived from a Reactome Complex. Here is Reactomes nested structure for this complex: (2xQ16543, 11xP04626, Q96RT1, 2xP07900). Reactome uses a nested structure for complexes, which cannot be fully represented in SBML Level 3 Version 1 core
- ERBB2 KD mutants (AEE788 resistant):ERBIN:HSP90:CDC37 [plasma membrane] [plasma membrane]: symbol species_9665285; Reactome R-HSA-9665285; UniProt Q16543 CDC37; UniProt P04626 ERBB2; UniProt Q96RT1 ERBIN; UniProt P07900 HSP90AA1. Derived from a Reactome Complex. Here is Reactomes nested structure for this complex: (2xQ16543, 5xP04626, Q96RT1, 2xP07900). Reactome uses a nested structure for complexes, which cannot be fully represented in SBML Level 3 Version 1 core
- ERBB2 TMD/JMD mutants:ERBIN:HSP90:CDC37 [plasma membrane] [plasma membrane]: symbol species_9665870; Reactome R-HSA-9665870; UniProt Q16543 CDC37; UniProt P04626 ERBB2; UniProt Q96RT1 ERBIN; UniProt P07900 HSP90AA1. Derived from a Reactome Complex. Here is Reactomes nested structure for this complex: (2xQ16543, 9xP04626, Q96RT1, 2xP07900). Reactome uses a nested structure for complexes, which cannot be fully represented in SBML Level 3 Version 1 core
- p-6Y-ERBB2 KD mutants:EGF:p-6Y-EGFR:GRB2:GAB1:PI3K [plasma membrane] [plasma membrane]: symbol species_9664932; Reactome R-HSA-9664932; UniProt P42336 PIK3CA; UniProt P00533 EGFR; UniProt Q13480 GAB1; UniProt P01133 EGF; UniProt P04626 ERBB2; UniProt P27986 PIK3R1; UniProt P62993 GRB2. Derived from a Reactome Complex. Here is Reactomes nested structure for this complex: (P42336, P00533, Q13480, P01133, 16xP04626, P27986, P62993). Reactome uses a nested structure for complexes, which cannot be fully represented in SBML Level 3 Version 1 core
- p-6Y-ERBB2 ECD mutants:EGF:p-6Y-EGFR:GRB2:GAB1:PI3K [plasma membrane] [plasma membrane]: symbol species_9665453; Reactome R-HSA-9665453; UniProt P42336 PIK3CA; UniProt P00533 EGFR; UniProt Q13480 GAB1; UniProt P01133 EGF; UniProt P04626 ERBB2; UniProt P27986 PIK3R1; UniProt P62993 GRB2. Derived from a Reactome Complex. Here is Reactomes nested structure for this complex: (P42336, P00533, Q13480, P01133, 4xP04626, P27986, P62993). Reactome uses a nested structure for complexes, which cannot be fully represented in SBML Level 3 Version 1 core
- ERBB2 TMD/JMD mutants (trastuzumab):ERBIN:HSP90:CDC37 [plasma membrane] [plasma membrane]: symbol species_9665958; Reactome R-HSA-9665958; UniProt Q16543 CDC37; UniProt P04626 ERBB2; UniProt Q96RT1 ERBIN; UniProt P07900 HSP90AA1. Derived from a Reactome Complex. Here is Reactomes nested structure for this complex: (2xQ16543, 5xP04626, Q96RT1, 2xP07900). Reactome uses a nested structure for complexes, which cannot be fully represented in SBML Level 3 Version 1 core
- Heterodimers of ERBB2 KD mutants [plasma membrane] [plasma membrane]: symbol species_9664568; Reactome R-HSA-9664568; UniProt P35070 BTC; UniProt P00533 EGFR; UniProt P21860 ERBB3; UniProt O14944 EREG; UniProt O14511 NRG2; UniProt Q8WWG1 NRG4; UniProt Q15303 ERBB4. Derived from a Reactome DefinedSet. This is a list of alternative entities, any of which can perform the given function